BioModels BIOMD0000000393: Arnold2011_Zhu2007_CalvinCycle_Starch_Sucrose_Photorespiration

Organism: Viridiplantae
Publication: PMID 22001849
Annotated as: GO:0019253

This model is from the article:
A quantitative comparison of Calvin–Benson cycle models
Anne Arnold, Zoran Nikoloski Trends in Plant Science2011 Oct 14. 22001849,
Abstract:
The Calvin-Benson cycle (CBC) provides the precursors for biomass synthesis necessary for plant growth. The dynamic behavior and yield of the CBC depend on the environmental conditions and regulation of the cellular state. Accurate quantitative models hold the promise of identifying the key determinants of the tightly regulated CBC function and their effects on the responses in future climates. We provide an integrative analysis of the largest compendium of existing models for photosynthetic processes. Based on the proposed ranking, our framework facilitates the discovery of best-performing models with regard to metabolomics data and of candidates for metabolic engineering.
Note: Model of the Calvin cycle and the related end-product pathways to starch and sucrose synthesis and photorespiration by Zhu et al. (2007, DOI:10.1104/pp.107.103713) and the personally provided implementation. The parameter values are partly taken from Pettersson and Ryde-Pettersson (1988, DOI:10.1111/j.1432-1033.1988.tb14242.x). The initial metabolite values are chosen from the data set of Zhu et al. (2007, DOI:10.1104/pp.107.103713). A detailed description of all modifications is given in the model described by Arnold and Nikoloski (2011, PMID:22001849.

Compartments: chloroplast (size 1); cytosol (size 1)

Species
- PGA: in chloroplast; initial 2.4; PubChem 724
- DPGA: in chloroplast; initial 0.0011; PubChem 44472828
- GAP: in chloroplast; initial 0.0238095; fixed; PubChem 643984
- DHAP: in chloroplast; initial 0.47619; fixed; PubChem 668
- TP: in chloroplast; initial 0.5; PubChem 24794350
- FBP: in chloroplast; initial 0.67; PubChem 172313
- F6P: in chloroplast; initial 0.640764; fixed; PubChem 69507
- G6P: in chloroplast; initial 1.47376; fixed; PubChem 439958
- G1P: in chloroplast; initial 0.085478; fixed; PubChem 65533
- HeP: in chloroplast; initial 2.2; CHEBI:15965
- E4P: in chloroplast; initial 0.05; PubChem 122357
- SBP: in chloroplast; initial 0.3; CHEBI:17969
- S7P: in chloroplast; initial 2; CHEBI:15721
- X5P: in chloroplast; initial 0.0747384; fixed; PubChem 42609827
- R5P: in chloroplast; initial 0.125187; fixed; PubChem 439167
- Ru5P: in chloroplast; initial 0.0500747; fixed; PubChem 439184
- PeP: in chloroplast; initial 0.25; PubChem 1005
- RuBP: in chloroplast; initial 2; PubChem 4337391
- ATP: in chloroplast; initial 0.68; CHEBI:15422
- ADP: in chloroplast; initial 0.82; fixed; CHEBI:16761
- NADPH: in chloroplast; initial 0.21; fixed; CHEBI:16474
- Pi: in chloroplast; initial 1.4749; fixed; CHEBI:43474
- PGCA: in chloroplast; initial 0.0029; PubChem 126523595
- GCA: in chloroplast; initial 0.36; PubChem 126523016
- GCEA: in chloroplast; initial 0.1812; PubChem 3557
- CO2: in chloroplast; initial 0.009; fixed; CHEBI:16526
- O2: in chloroplast; initial 0.2646; fixed; CHEBI:15279
- NADP: in chloroplast; initial 0.29; fixed; CHEBI:25523
- HPRc: in chloroplast; initial 0.0035; PubChem 3468
- GCAc: in cytosol; initial 0.36; PubChem 841751
- GOAc: in cytosol; initial 0.028; PubChem 2775
- GLYc: in cytosol; initial 1.8; CHEBI:15428
- SERc: in cytosol; initial 7.5; CHEBI:17822
- GCEAc: in cytosol; initial 0.1812; PubChem 3557
- PGAc: in cytosol; initial 0; PubChem 668242
- GAPc: in cytosol; initial 0.109524; fixed; PubChem 152025
- DHAPc: in cytosol; initial 2.19048; fixed; PubChem 53788488
- TPc: in cytosol; initial 2.3; PubChem 841076
- FBPc: in cytosol; initial 2; PubChem 56435918
- F6Pc: in cytosol; initial 1.68884; fixed; PubChem 691766
- G6Pc: in cytosol; initial 3.88432; fixed; PubChem 126700772
- G1Pc: in cytosol; initial 0.226844; fixed; PubChem 49847001
- HePc: in cytosol; initial 5.8; CHEBI:15965
- F26BPc: in cytosol; initial 7.8e-06; PubChem 105021
- UDPGc: in cytosol; initial 0.57; PubChem 53477679
- SucPc: in cytosol; initial 0; CHEBI:16308
- Succ: in cytosol; initial 0; PubChem 5988
- UTPc: in cytosol; initial 0.75; fixed; PubChem 6133
- UDPc: in cytosol; initial 0.18; fixed; PubChem 20056717
- NAD: in cytosol; initial 0.4; fixed; CHEBI:13389
- NADH: in cytosol; initial 0.47; fixed; CHEBI:16908
- GLUc: in cytosol; initial 24; fixed; CHEBI:17234
- KGc: in cytosol; initial 0.4; fixed
- Pic: in cytosol; initial 4.09998; fixed; CHEBI:43474
- PiTc: in cytosol; initial 4.09998; fixed; CHEBI:43474
- ATPc: in cytosol; initial 0.35; fixed; CHEBI:15422
- ADPc: in cytosol; initial 0.65; fixed; CHEBI:16761
- PiPic: in cytosol; initial 1.40023e-06; fixed; CHEBI:43474

Reactions
1. RuBisCO - CO2: RuBP => 2 PGA
   modifiers: PGA, FBP (lowers the rate), SBP (lowers the rate), Pi (lowers the rate), NADPH (lowers the rate)
   rate = chloroplast * function_1(Wc_min, RuBP, K, PGA, KR1, FBP, KR2, SBP, KR3, Pi, KR4, NADPH, KR5)
   with K = 0.02, KR1 = 0.84, KR2 = 0.04, KR3 = 0.075, KR4 = 0.9, KR5 = 0.07
2. PGA kinase: PGA + ATP => DPGA + ADP
   modifier: ADP
   rate = chloroplast * function_2(Vm, PGA, ATP, Ks1, Ks2, ADP, Kr1)
   with Vm = 30.1408, Ks1 = 0.24, Ks2 = 0.39, Kr1 = 0.23
3. GAP dehydrogenase: DPGA + NADPH => TP + NADP
   modifier: GAP
   rate = chloroplast * function_3(Vm, DPGA, NADPH, K1, K2)
   with Vm = 4.03948, K1 = 0.004, K2 = 0.1
4. FBP aldolase: 2 TP <=> FBP
   modifiers: GAP (raises the rate), DHAP (raises the rate)
   rate = chloroplast * function_4(GAP, DHAP, FBP, q, Ks1, Ks2, Kp1, Vm)
   with q = 7.1, Ks1 = 0.3, Ks2 = 0.4, Kp1 = 0.02, Vm = 1.21889
5. FBPase: FBP <=> HeP + Pi
   modifiers: F6P (lowers the rate), Pi
   rate = chloroplast * function_5(Vm, FBP, F6P, Pi, q, Ks1, F6P, Kr1, Pi, Kr2)
   with Vm = 0.72626, q = 666000, Ks1 = 0.033, Kr1 = 0.7, Kr2 = 12
6. F6P transketolase: HeP + TP <=> E4P + PeP
   modifiers: F6P (raises the rate), GAP (raises the rate), X5P (lowers the rate), E4P
   rate = chloroplast * function_6(Vm, F6P, GAP, X5P, E4P, Ks1, Ks2, X5P, Kr1, E4P, Kr2, q)
   with Vm = 3.12207, Ks1 = 0.1, Ks2 = 0.1, Kr1 = 0.1, Kr2 = 0.1, q = 10
7. SBP aldolase: TP + E4P <=> SBP
   modifier: DHAP (raises the rate)
   rate = chloroplast * function_7(Vm, DHAP, E4P, SBP, q, Ks1, Ks2)
   with Vm = 1.21889, q = 1.017, Ks1 = 0.4, Ks2 = 0.2
8. SBPase: SBP <=> S7P + Pi
   modifier: Pi
   rate = chloroplast * function_8(Vm, SBP, S7P, Pi, q, Ks1, Pi, Kr1)
   with Vm = 0.324191, q = 666000, Ks1 = 0.05, Kr1 = 12
9. S7P transketolase: TP + S7P <=> 2 PeP
   modifiers: GAP (raises the rate), X5P (lowers the rate), R5P (lowers the rate)
   rate = chloroplast * function_6(Vm, GAP, S7P, X5P, R5P, Ks1, Ks2, X5P, Kr1, R5P, Kr2, q)
   with Vm = 3.12207, Ks1 = 0.072, Ks2 = 0.46, Kr1 = 0.1, Kr2 = 1.5, q = 1.17647
10. Ru5P kinase: PeP + ATP <=> RuBP + ADP
   modifiers: Ru5P (raises the rate), PGA (lowers the rate), RuBP, Pi (lowers the rate), ADP
   rate = chloroplast * function_9(Vm, Ru5P, ATP, RuBP, ADP, q, Ks1, PGA, Kr1, RuBP, Kr2, Pi, Kr3, ADP, Kr41, Ks2, Kr42)
   with Vm = 10.8348, q = 6846, Ks1 = 0.05, Kr1 = 2, Kr2 = 0.7, Kr3 = 4, Kr41 = 2.5, Ks2 = 0.059, Kr42 = 0.4
11. ATP synthetase: ADP + Pi <=> ATP
   rate = chloroplast * function_4(ADP, Pi, ATP, q, Ks1, Ks2, Kp1, Vm)
   with q = 5.734, Ks1 = 0.014, Ks2 = 0.3, Kp1 = 0.3, Vm = 15
12. AGPase: HeP + ATP => (nothing)
   modifiers: G1P (raises the rate), ADP (lowers the rate), Pi (lowers the rate), PGA, F6P, FBP (raises the rate)
   rate = chloroplast * function_10(Vm, G1P, ATP, K1, K2, ADP, KR1, Pi, KA1, PGA, KA2, F6P, KA3, FBP)
   with Vm = 0.266843, K1 = 0.08, K2 = 0.08, KR1 = 10, KA1 = 0.1, KA2 = 0.02, KA3 = 0.02
13. TPT - PGA: PGA => PGAc
   modifiers: Pic (raises the rate), Pi (lowers the rate), GAP (lowers the rate), DHAP (lowers the rate)
   rate = function_11(Vm, PGA, KA, Pic, K, Pi, KR1, GAP, KR2, DHAP, KR3)
   with Vm = 1.24333, KA = 0.74, K = 0.25, KR1 = 0.63, KR2 = 0.075, KR3 = 0.077
14. TPT - GAP: TP => TPc
   modifiers: GAP (raises the rate), GAPc, Pic (raises the rate), Pi (lowers the rate), PGA, DHAP (lowers the rate)
   rate = function_11(Vm, GAP, KA, Pic, K, Pi, KR1, PGA, KR2, DHAP, KR3)
   with Vm = 1.24333, KA = 0.74, K = 0.075, KR1 = 0.63, KR2 = 0.25, KR3 = 0.077
15. TPT - DHAP: TP => TPc
   modifiers: DHAP (raises the rate), DHAPc, Pic (raises the rate), Pi (lowers the rate), PGA, GAP (lowers the rate)
   rate = function_11(Vm, DHAP, KA, Pic, K, Pi, KR1, PGA, KR2, GAP, KR3)
   with Vm = 1.24333, KA = 0.74, K = 0.077, KR1 = 0.63, KR2 = 0.25, KR3 = 0.075
16. FBPc aldolase: 2 TPc <=> FBPc
   modifiers: GAPc (raises the rate), DHAPc (raises the rate)
   rate = cytosol * function_4(GAPc, DHAPc, FBPc, q, Ks1, Ks2, Kp1, Vm)
   with q = 12, Ks1 = 0.3, Ks2 = 0.4, Kp1 = 0.02, Vm = 0.107377
17. FBPcase: FBPc <=> HePc + Pic
   modifier: F6Pc (lowers the rate)
   rate = cytosol * function_12(FBPc, F6Pc, Pic, q, K52a, Kp1, Kp2, Vm)
   with q = 6663, Kp1 = 0.7, Kp2 = 12, Vm = 0.063979
18. UGPase: HePc + UTPc <=> UDPGc + PiPic
   modifier: G1Pc (raises the rate)
   rate = cytosol * function_13(G1Pc, UTPc, UDPGc, PiPic, q, Ks1, Ks2, Kp1, Kp2, Vm)
   with q = 0.31, Ks1 = 0.14, Ks2 = 0.1, Kp1 = 0.12, Kp2 = 0.11, Vm = 0.115403
19. SucPc synthase: HePc + UDPGc <=> SucPc + UDPc
   modifiers: F6Pc (raises the rate), FBPc (lowers the rate), UDPc, SucPc, Succ (lowers the rate), Pic (lowers the rate)
   rate = cytosol * function_14(Vm, F6Pc, UDPGc, SucPc, UDPc, q, Ks1, FBPc, Kr1, Ks2, UDPc, Kr2, SucPc, Kr3, Succ, Kr4, Pic, Kr5)
   with Vm = 0.0555034, q = 10, Ks1 = 0.8, Kr1 = 0.8, Ks2 = 2.4, Kr2 = 0.7, Kr3 = 0.4, Kr4 = 50, Kr5 = 11
20. SucPc phosphatase: SucPc <=> Succ + Pic
   modifier: Succ
   rate = cytosol * function_8(Vm, SucPc, Succ, Pic, q, Ks1, Succ, Kr1)
   with Vm = 0.555034, q = 780, Ks1 = 0.35, Kr1 = 80
21. F6Pc kinase: HePc + ATPc <=> F26BPc + ADPc
   modifiers: F6Pc (raises the rate), F26BPc, DHAPc (lowers the rate), ADPc
   rate = cytosol * function_15(Vm, F6Pc, ATPc, F26BPc, ADPc, q, Ks1, F26BPc, Kr1, DHAPc, Kr2, Ks2, ADPc, Kr3)
   with Vm = 0.100915, q = 590, Ks1 = 0.5, Kr1 = 0.021, Kr2 = 0.7, Ks2 = 0.5, Kr3 = 0.16
22. F26BPc phosphatase: F26BPc => HePc + Pic
   modifiers: Pic, F6Pc (lowers the rate)
   rate = cytosol * function_16(Vm, F26BPc, Pic, Kr1, F6Pc, Kr2, Ks1)
   with Vm = 0.0168192, Kr1 = 0.5, Kr2 = 0.1, Ks1 = 0.032
23. Succ degradation: Succ => (nothing)
   rate = cytosol * function_17(Succ, Km, V)
   with Km = 5, V = 2
24. PGAc degradation: PGAc => (nothing)
   rate = cytosol * function_17(PGAc, Km, V)
   with Km = 1, V = 0.5
25. GPT - GCEAc: GCEAc => GCEA
   modifier: GCAc (lowers the rate)
   rate = function_18(GCEAc, GCAc, Km, V, Ki)
   with Km = 0.39, V = 5, Ki = 0.28
26. GPT - GCEA: GCEA => GCEAc
   modifier: GCA (lowers the rate)
   rate = function_18(GCEA, GCA, Km, V, Ki)
   with Km = 0.39, V = 5, Ki = 0.28
27. GPT - GCA: GCA => GCAc
   modifier: GCEA (lowers the rate)
   rate = function_18(GCA, GCEA, Km, V, Ki)
   with Km = 0.2, V = 6, Ki = 0.22
28. GPT - GCAc: GCAc => GCA
   modifier: GCEAc (lowers the rate)
   rate = function_18(GCAc, GCEAc, Km, V, Ki)
   with Km = 0.2, V = 6, Ki = 0.22
29. RuBisC0 - O2: RuBP => PGA + PGCA
   modifiers: PGA, FBP (lowers the rate), SBP (lowers the rate), Pi (lowers the rate), NADPH (lowers the rate)
   rate = chloroplast * function_1(Wo_min, RuBP, K, PGA, KR1, FBP, KR2, SBP, KR3, Pi, KR4, NADPH, KR5)
   with K = 0.02, KR1 = 0.84, KR2 = 0.04, KR3 = 0.075, KR4 = 0.9, KR5 = 0.07
30. PGCA phosphatase: PGCA => GCA
   modifiers: GCA, Pi (lowers the rate)
   rate = chloroplast * function_19(Vm, PGCA, Ks1, GCA, Kr1, Pi, Kr2)
   with Vm = 52.4199, Ks1 = 0.026, Kr1 = 94, Kr2 = 2.55
31. GCEA kinase: ATP + GCEA <=> PGA + ADP
   modifier: PGA
   rate = chloroplast * function_20(Vm, ATP, GCEA, PGA, ADP, q, Ks1, PGA, Kr1, Ks2)
   with Vm = 5.71579, q = 300, Ks1 = 0.21, Kr1 = 0.36, Ks2 = 0.25
32. GCAc oxidase: GCAc => GOAc
   rate = cytosol * function_17(GCAc, Km, V)
   with Km = 0.1, V = 1.45611
33. SERc:GOAc aminotransferase: SERc + GOAc <=> HPRc + GLYc
   modifier: GLYc
   rate = function_20(Vm, SERc, GOAc, HPRc, GLYc, q, Ks1, GLYc, Kr1, Ks2)
   with Vm = 3.30619, q = 0.24, Ks1 = 2.7, Kr1 = 33, Ks2 = 0.15
34. GCEA dehydrogenase: HPRc + NADH <=> GCEAc + NAD
   modifier: HPRc
   rate = function_21(Vm, HPRc, NADH, GCEAc, NAD, q, Ks1, HPRc, Kr1)
   with Vm = 10.0098, q = 250000, Ks1 = 0.09, Kr1 = 12
35. GLUc:GOAc aminotransferase: GLUc + GOAc <=> KGc + GLYc
   modifier: GLYc
   rate = cytosol * function_20(Vm, GLUc, GOAc, KGc, GLYc, q, Ks1, GLYc, Kr1, Ks2)
   with Vm = 2.74582, q = 607, Ks1 = 1.7, Kr1 = 2, Ks2 = 0.15
36. GLYc decarboxylase: 2 GLYc => SERc
   modifier: SERc
   rate = cytosol * function_22(Vm, GLYc, Ks1, SERc, Kr1)
   with Vm = 2.49475, Ks1 = 6, Kr1 = 4

Rules and equations
- K52a = 0.0025 * (1 + F26BPc / 7e-05)
- R5P = PeP / 0.4 / (1 + 1 / 0.4 + 1 / 0.67)
- G6P = HeP / (1 + 1 / 2.3 + 0.058)
- DHAP = TP / (1 + 0.05)
- GAP = 0.05 * TP / (1 + 0.05)
- G1P = HeP * 0.058 / (1 + 1 / 2.3 + 0.058)
- X5P = PeP / 0.67 / (1 + 1 / 0.4 + 1 / 0.67)
- Pi = cP - 2 * (RuBP + DPGA + FBP + SBP) - (PGA + TP + HeP + E4P + S7P + PeP + ATP + PGCA)
- Ru5P = PeP / (1 + 1 / 0.4 + 1 / 0.67)
- F6P = HeP / 2.3 / (1 + 1 / 2.3 + 0.058)
- ADP = cA - ATP
- G6Pc = HePc / (1 + 1 / 2.3 + 0.0584)
- GAPc = 0.05 * TPc / (1 + 0.05)
- PiTc = cPc - 2 * (FBPc + F26BPc) - (PGAc + TPc + HePc + SucPc + ATPc + UTPc)
- F6Pc = HePc / 2.3 / (1 + 1 / 2.3 + 0.0584)
- Pic = 12000000 / 2 * (sqrt(1 + 4 * PiTc / 12000000) - 1)
- PiPic = PiTc - Pic
- Wc_min = 2.91393 * CO2 / (CO2 + 0.0115 * (1 + O2 / 0.222)) * (1 + RuBP / E - abs(1 - RuBP / E)) / 2
- G1Pc = HePc * 0.0584 / (1 + 1 / 2.3 + 0.0584)
- DHAPc = TPc / (1 + 0.05)
- UDPc = cUc - UTPc - UDPGc
- Wo_min = 0.24 * 2.91393 * O2 / (O2 + 0.222 * (1 + CO2 / 0.0115)) * (1 + RuBP / E - abs(1 - RuBP / E)) / 2
- ADPc = cAc - ATPc

Functions
- function_9(Vm, s1, s2, p1, p2, q, Ks1, r1, Kr1, r2, Kr2, r3, Kr3, r4, Kr41, Ks2, Kr42) = Vm * (s1 * s2 - p1 * p2 / q) / ((s1 + Ks1 * (1 + r1 / Kr1 + r2 / Kr2 + r3 / Kr3)) * (s2 * (1 + r4 / Kr41) + Ks2 * (1 + r4 / Kr42)))
- function_18(substrate, Inhibitor, Km, V, Ki) = V * substrate / (Km + substrate + Km * Inhibitor / Ki)
- function_17(substrate, Km, V) = V * substrate / (Km + substrate)
- function_5(Vm, s1, p1, p2, q, Ks1, r1, Kr1, r2, Kr2) = Vm * (s1 - p1 * p2 / q) / (s1 + Ks1 * (1 + r1 / Kr1 + r2 / Kr2))
- function_14(Vm, s1, s2, p1, p2, q, Ks1, r1, Kr1, Ks2, r2, Kr2, r3, Kr3, r4, Kr4, r5, Kr5) = Vm * (s1 * s2 - p1 * p2 / q) / ((s1 + Ks1 * (1 + r1 / Kr1)) * (s2 + Ks2 * (1 + r2 / Kr2) * (1 + r3 / Kr3) * (1 + r4 / Kr4) * (1 + r5 / Kr5)))
- function_21(Vm, s1, s2, p1, p2, q, Ks1, r1, Kr1) = Vm * (s1 * s2 - p1 * p2 / q) / (s1 + Ks1 * (1 + r1 / Kr1))
- function_15(Vm, s1, s2, p1, p2, q, Ks1, r1, Kr1, r2, Kr2, Ks2, r3, Kr3) = Vm * (s1 * s2 - p1 * p2 / q) / ((s1 + Ks1 * (1 + r1 / Kr1) * (1 + r2 / Kr2)) * (s2 + Ks2 * (1 + r3 / Kr3)))
- function_4(s1, s2, p1, q, Ks1, Ks2, Kp1, Vm) = Vm * (s1 * s2 - p1 / q) / (Ks1 * Ks2 * ((1 + s1 / Ks1) * (1 + s2 / Ks2) + p1 / Kp1))
- function_8(Vm, s1, p1, p2, q, Ks1, r1, Kr1) = Vm * (s1 - p1 * p2 / q) / (s1 + Ks1 * (1 + r1 / Kr1))
- function_12(s1, p1, p2, q, Ks1, Kp1, Kp2, Vm) = Vm * (s1 - p1 * p2 / q) / (Ks1 * (s1 / Ks1 + (1 + p1 / Kp1) * (1 + p2 / Kp2)))
- function_13(s1, s2, p1, p2, q, Ks1, Ks2, Kp1, Kp2, Vm) = Vm * (s1 * s2 - p1 * p2 / q) / (Ks1 * Ks2 * ((1 + s1 / Ks1) * (1 + s2 / Ks2) + (1 + p1 / Kp1) * (1 + p2 / Kp2) - 1))
- function_2(Vm, s1, s2, Ks1, Ks2, r1, Kr1) = Vm * s1 * s2 / ((s1 + Ks1) * (s2 + Ks2 * (1 + r1 / Kr1)))
- function_10(Vm, S1, S2, K1, K2, R1, KR1, R2, KA1, A1, KA2, A2, KA3, A3) = Vm * S1 * S2 / ((S1 + K1) * (1 + R1 / KR1) * (S2 + K2 * (1 + K2 * R2 / (KA1 * A1 + KA2 * A2 + KA3 * A3))))
- function_19(Vm, s1, Ks1, r1, Kr1, r2, Kr2) = Vm * s1 / (s1 + Ks1 * (1 + r1 / Kr1) * (1 + r2 / Kr2))
- function_20(Vm, s1, s2, p1, p2, q, Ks1, r1, Kr1, Ks2) = Vm * (s1 * s2 - p1 * p2 / q) / ((s1 + Ks1 * (1 + r1 / Kr1)) * (s2 + Ks2))
- function_1(Vm, S, K, R1, KR1, R2, KR2, R3, KR3, R4, KR4, R5, KR5) = Vm * S / (S + K * (1 + R1 / KR1 + R2 / KR2 + R3 / KR3 + R4 / KR4 + R5 / KR5))
- function_3(Vm, s1, s2, K1, K2) = Vm * s1 * s2 / ((s1 + K1) * (s2 + K2))
- function_22(Vm, s1, Ks1, r1, Kr1) = Vm * s1 / (s1 + Ks1 * (1 + r1 / Kr1))
- function_16(Vm, s1, r1, Kr1, r2, Kr2, Ks1) = Vm * s1 / ((s1 + Ks1) * (1 + r1 / Kr1) * (1 + r2 / Kr2))
- function_6(Vm, s1, s2, p1, p2, Ks1, Ks2, r1, Kr1, r2, Kr2, q) = Vm * (s1 * s2 - p1 * p2 / q) / ((s1 + Ks1 * (1 + r1 / Kr1 + r2 / Kr2)) * (s2 + Ks2))
- function_7(Vm, s1, s2, p1, q, Ks1, Ks2) = Vm * (s1 * s2 - p1 / q) / ((s1 + Ks1) * (s2 + Ks2))
- function_11(Vm, S, KA, A, K, R1, KR1, R2, KR2, R3, KR3) = Vm * S / (S * (1 + KA / A) + K * (1 + (1 + KA / A) * (R1 / KR1 + R2 / KR2 + R3 / KR3)))

Parameters
cA = 1.5; cP = 15; cAc = 1; cPc = 15; cNc = 0.87; cUc = 1.5; E = 1.45697